PYCR2 (pyrroline-5-carboxylate reductase family, member 2)
Signalling relations curated in SPIKE. Organism: Homo sapiens.

- Interacts with: CIC (IP) [PMID 16713569]; RELA (Y2H) [PMID 14743216, 17145710]; MCC (Y2H) [PMID 17145710]; SKIL (IP) [PMID 15231748, 16713569]